Relations of Homo sapiens AGAP2-AS1 in Comparative Toxicogenomics Database, through Pathway Commons

AGAP2-AS1 is affected by benzo[a]pyrene [PMID 27901495]; bisphenol A [PMID 27685785].